# peroxisome-assembly ATPase
KEGG ortholog K18798
Symbol: AFG1, LACE1
EC: 3.6.4.7

Functional classification:
* KEGG Orthology (KO) > Brite Hierarchies > Protein families: genetic information processing > Mitochondrial biogenesis
* Enzymes > 3. Hydrolases > 3.6  Acting on acid anhydrides > 3.6.4  Acting on acid anhydrides to facilitate cellular and subcellular movement > 3.6.4.7  peroxisome-assembly ATPase
* Mitochondrial biogenesis > Mitochondrial DNA transcription, translation, and replication factors > Mitochondrial transcription and translation factors > Other mitochondrial DNA transcription and translation factors

Genes in model organisms:
* Homo sapiens (human): AFG1L
* Mus musculus (house mouse): Afg1l
* Drosophila melanogaster (fruit fly): CG8520
* Caenorhabditis elegans (nematode): C30F12.2
* Saccharomyces cerevisiae (budding yeast): AFG1
* Arabidopsis thaliana (thale cress): AT4G28070, AT4G30490
* Rattus norvegicus (rat): Afg1l
* Danio rerio (zebrafish): afg1lb, afg1la
* Schizosaccharomyces pombe (fission yeast): afg1
* Oryza sativa japonica (Japanese rice): 4345118

Cross-references:
* COG: COG1485

References:
* Lee YJ and Wickner RB. AFG1, a new member of the SEC18-NSF, PAS1, CDC48-VCP, TBP family of ATPases. Yeast 8:787-90 (1992) PMID:1441755
* Khalimonchuk O et al. Evidence for a pro-oxidant intermediate in the assembly of cytochrome oxidase. J Biol Chem 282:17442-9 (2007) doi:10.1074/jbc.M702379200
